# PLA2G4B (phospholipase A2 group IVB)

Organism: Homo sapiens
Source: OmniPath curated transcription factor targets

Targets, with the resources that list them (3):
- EPHB2 (EPH receptor B2): KEGG
- MAPK8 (mitogen-activated protein kinase 8): KEGG
- MAPK1 (mitogen-activated protein kinase 1): KEGG
